atp1b
Organism: Homo sapiens
Source: Surfaceome, functional category of intercellular communication
Parent category: transporter

Members (5):
- ATP1B1, ATP1B2, ATP1B3, ATP1B4, ATP4B